# recET-ralR-rcbA-xisR-intR

Organism: Escherichia coli K-12 MG1655
Source: RegulonDB 14.5
Location: 1412000-1417386, reverse strand
Promoter sequences: the transcription start is the capital letter

Genes in order:
1. recE (b1350): Rac prophage; exonuclease VIII, ds DNA exonuclease, 5' --> 3' specific
2. recT (b1349): Rac prophage; recombinase RecT
3. ralR (b1348): Rac prophage; endodeoxyribonuclease toxin RalR
4. rcbA (b1347): Rac prophage; double-strand break reduction protein
5. xisR (b1346): Rac prophage; excisionase
6. intR (b1345): Rac prophage; putative integrase

Transcription units:
- recE, recT, ralR, rcbA, xisR, intR. Weak evidence.
